Slc43a2 (MGI:MGI:2442746)
Organism: Mus musculus
Type: Gene Ontology causal activity model

Annotated activities:
- Slc43a2 has L-amino acid transmembrane transporter activity [direct assay: PMID 15659399]
- Slc43a2 acts causally upstream of or within L-amino acid transport [direct assay: PMID 15659399]
Other statements:
- Slc43a2 (located in plasma membrane) [direct assay: PMID 15659399]